The Nuclear Receptor Coactivator 7 (NCOA7) Family (TC 8.A.126)
============================================================

Transporter Classification Database family. Class 8: Accessory Factors Involved in Transport; subclass 8.A: Auxiliary transport proteins. 5 transport systems.

8.A.126.1.1  The human nuclear receptor coactivator 7 (NCOA7) of 942 aas. It inhibits the V-type ATPase and therefore has multiple consequences, including inhibiting viral entry into vesicles; see family description (Doyle et al. 2018). COA7-related disorders typically encompass a spectrum of conditions characterized by a variety of major (cerebellar ataxia and axonal polyneuropathy) and minor (leukoencephalopathy, dystonia, and parkinsonism) symptoms, but may also display a dystonia-predominant phenotype (Higuchi et al. 2024).
  Example: NOCOA7 of Homo sapiens
  Protein: NCOA7 (Q8NI08) - Nuclear receptor coactivator 7 - Homo sapiens (Human) - Nucleus

8.A.126.1.2  GTPase-activating protein (GAP), skywalker (Sky) of 587 aas, for Rab35 which regulates synaptic vesicle (SV) protein recycling and turnover at neuromuscular junctions (Uytterhoeven et al. 2011). The N-terminal domain of this protein show sequence similarity with family 8.A.87, but the C-terminal domain shows greater seqence similarity with 8.A.116.1.1.
  Example: GAP of Drosophila melanogaster (Fruit fly)
  Protein: sky (Q9VIH7) - GTPase-activating protein skywalker - Drosophila melanogaster (Fruit fly) - Cytoplasmic vesicle / Peripheral membrane protein
  Structures: 5HJN, 5HJQ, 6R82

8.A.126.1.3  TBC1 domain family member 24 isoform X1 of 655 aas and 2 C-terminal TMSs.
  Example: TBC1 protein of Marmota flaviventris
  Protein: XP_027796271.1 - TBC1 domain family member 24 isoform X1 - Marmota flaviventris - 2 TMS

8.A.126.1.4  Uncharacterized TLD family protein of 484 aas and 2 TMSs near the N-terminal domain.
  Example: UP of Trichomonas vaginalis
  Protein: XP_001323295.2 - Trichomonas vaginalis

8.A.126.1.5  Tldc2, V-ATPase interacting protein; TBC/LysM-associated domain-contaiining 2, isoform 2, of 119 aas. Also called C20 orf118.
  Example: Tldc2 of Homo sapiens
  Protein: XP_054178987 - XP_054178987.1 TLD domain-containing protein 2 isoform X1 - Homo sapiens